Manf
Organism: Mus musculus
Protein name: Mesencephalic astrocyte-derived neurotrophic factor

Receptors in cell-cell communication lists:
Grm1 (Metabotropic glutamate receptor 1): listed by NicheNet v1; predicted
Sec63 (Translocation protein SEC63 homolog): listed by NicheNet v1; predicted